Regulon: AmtR regulon
Species: Streptomyces avermitilis MA-4680
Database: RegPrecise 3
Biological process: Nitrogen metabolism
Effector: GlnK-AMP, signal transduction protein
Regulator family: TetR
Regulator locus tag: SAV_6701
Regulog: AmtR - Streptomycetaceae
Regulator type: Transcription factor
Regulation mode: repressor
Size: 6 genes in 3 operons
Method: comparative genomics reconstruction; positions are relative to the first gene's start codon

Regulated operons:
- amt1-amt2-ucaA-ucaB. Site: AATTTCTGTCGGGCGACAGAAATC at -54 (score 7.7). Genes: amt1 (SAV_6700): Urea carboxylase-related aminomethyltransferase (EC 2.1.2.10); amt2 (SAV_6699): Urea carboxylase-related aminomethyltransferase (EC 2.1.2.10); ucaA (SAV_6698): Urea carboxylase (EC 6.3.4.6); ucaB (SAV_6697): Allophanate hydrolase (EC 3.5.1.54).
- uctT. Site: AATTTCTGTCGCCCGACAGGAACT at -35 (score 7.7). Genes: uctT (SAV_6709): Urea carboxylase-related transporter, Amino acid permease family.
- amtR. Site: GATTTCTGTCGCCCGACAGAAATT at -155 (score 7.9). Genes: amtR (SAV_6701): Transcriptional regulator of urea utilization, TetR family.
